Pathway figure: Grape ASR Regulates Glucose Transport, Metabolism and Signaling
Paper: Grape ASR Regulates Glucose Transport, Metabolism and Signaling. Jonathan Parrilla, et al. Int J Mol Sci. 2022 Jun;23(11):6194. PMC9181829, F16

Caption: Hypotheses for the regulation of VvHT1 and VvHT5 expression in glucose signaling pathways. In embryogenic cells (EC), characterized by low glucose content and low glycolysis flux, the HXK-dependent glucose signaling triggers the inhibition of both the studied genes. Mannose may be detected by the cytosolic sensor HXK, and produces the same effects as those of glucose. In grape, mannose may also be phosphorylated as a substrate of HXK catalytic activity, and the resulting mannose-6-P could be metabolized, thereby allowing a glucose signaling pathway dependent on glycolysis. The less pronounced effect of 2DOG-blocked isomerization of glucose-6-phosphate to fructose-6-phosphate could be explained by its minimal impact on low glycolysis activity. In non-embryogenic cells (NEC), by presenting a high glucose content and a high glycolysis flux, inhibition by 2DOG of glucose-6-phosphate to fructose-6-phosphate isomerization leads to metabolic disruption. This metabolic switch results in VvHT1 repression by glycolysis-dependent glucose signaling, which is mediated by its transcriptional regulator VvMSA. Inversely, the upregulation of the VvHT5 expression by glycolysis-dependent glucose signaling appears independent from VvMSA.
